Pathway figure: Crosstalk between bone morphogenetic protein and mechanotransduction pathways might occur on several signalling levels
Paper: BMP2 and mechanical loading cooperatively regulate immediate early signalling events in the BMP pathway. Jessica Kopf, et al. BMC Biol. 2012;10:37-37. PMC3361481, F6
Possible Homo sapiens genes, matched automatically to the figure's text: SMAD1, SMAD9, SMAD3, SMAD2, SMAD6, SMAD7, SMAD5, SMAD4

Caption: Crosstalk between bone morphogenetic protein and mechanotransduction pathways might occur on several signalling levels. Schematic model of possible crosstalk levels between mechanical triggers and the BMP signalling cascade as indicated by arrows. BMP: bone morphogenetic protein; BRI-II: bone morphogenetic protein receptor I or II.
